Quercetin regulates autophagy and attenuates airway inflammation in a murine model of asthma: association with PI3K/Akt/mTOR signaling pathway modulation
Quercetin regulates autophagy and attenuates airway inflammation in a murine model of asthma: association with PI3K/Akt/mTOR signaling pathway modulation. Liye Lang, et al. Front Pharmacol. 2026 Jan 30;17(NA). PMC12901423, F8

The mechanism by which quercetin regulates the PI3K/Akt/mTOR pathway, autophagy, and airway inflammation in asthmatic mice

Possible Homo sapiens genes, matched automatically to the figure's text: AKT1, AKT2, AKT3, MTOR, PIK3CA, PIK3CB, PIK3CD, PIK3CG, PIK3R3, PIK3R4, PIK3R5, PIK3R6, PIK3R1, PIK3R2, BECN1, DYNLL1, MAP1LC3A, IGHE
